Caption: Intermediates or initiators for the three major hypotheses for AD are shown in color: purple for the amyloid hypothesis, green for the tauopathy hypothesis and fuscia for the neuroinflammatory/cytokine hypothesis. Sites where reactive oxygen species are thought to be directly involved are in blue. In cognitively normal individuals, Aβ produced in endosomes is cleared or it may form fibrils and be sequestered into extracellular plaques in the brain. Although found in familial and sporadic AD, plaques may also be found in cognitively normal subjects and thus by themselves do not cause dementia. Changes in the form of soluble Aβ, arising from oxidation or other modifications, produce a more rod-inducing and synaptotoxic form. Other initiators of sporadic AD, such as neuroinflammatory cytokines, initiate a moderate ROS response that leads to rods and greater amounts of Aβ production in a feed-forward pathway. We hypothesize that rod-induced microtubule disruption releases tau for phosphorylation and initiation of PHF-tau formation, although this could be directly mediated by altered signaling. Mitochondrial dysfunction resulting from many possible sources eventually produces high ROS levels that contribute to cofilin oxidation (two internal disulfide bonds) that target it to mitochondria and cause release of cytochrome c, initiating apoptosis. Since rods are reversible, cofilin-induced apoptosis may gradually increase during cycles of rod reversal and acute high ROS levels.
Paper: Actin dynamics and cofilin-actin rods in Alzheimer disease. James R. Bamburg, et al. Cytoskeleton (Hoboken). ;73(9):477-497. PMC5345344, Figure 8
Pathway figure: Actin dynamics and cofilin-actin rods in Alzheimer disease
